MNXR182262: RXN-7002.c.metaexp.CPD0-1108

Reaction: (R)-dihydrolipoate + H(+) + ribose-1-arsenate = (R)-lipoate + beta-D-ribofuranose + arsenite
Mass and charge balanced.

The same reaction in each source database:
- ModelSEED rxn37275 (RXN-7002.c.metaexp.CPD0-1108): H+ + Dihydrolipoate + ribose-1-arsenate = Arsenite + (R)-Lipoic acid + beta-D-Ribofuranose
- ModelSEED rxn37786 (RXN-7002.d.araexp.CPD0-1108): H+ + Dihydrolipoate + ribose-1-arsenate = Arsenite + (R)-Lipoic acid + beta-D-Ribofuranose
- ModelSEED rxn37788 (RXN-7002.x.araexp.CPD0-1108): H+ + Dihydrolipoate + ribose-1-arsenate = Arsenite + (R)-Lipoic acid + beta-D-Ribofuranose
